Pathway: tetrahydrofolate interconversion
Organism: Legionella pneumophila (strain Lens)

Class: One-carbon metabolism

Member: Bifunctional protein FolD, gene folD (lpl1260), UniProt Q5WX38, EC 1.5.1.5, 3.5.4.9
  (6R)-5,10-methylene-5,6,7,8-tetrahydrofolate + NADP(+) = (6R)-5,10-methenyltetrahydrofolate + NADPH [RHEA:22812]
  (6R)-5,10-methenyltetrahydrofolate + H2O = (6R)-10-formyltetrahydrofolate + H(+) [RHEA:23700]
  Evidence for the pathway: by sequence model
Member: Serine hydroxymethyltransferase, gene glyA (lpl0762), UniProt Q5WYH4, EC 2.1.2.1
  (6R)-5,10-methylene-5,6,7,8-tetrahydrofolate + glycine + H2O = (6S)-5,6,7,8-tetrahydrofolate + L-serine [RHEA:15481]
  Cofactors: pyridoxal 5'-phosphate
  Location: Cytoplasm
  Function: Catalyzes the reversible interconversion of serine and glycine with tetrahydrofolate (THF) serving as the one-carbon carrier. This reaction serves as the major source of one-carbon groups required for the biosynthesis of purines, thymidylate, methionine, and other important biomolecules. Also exhibits THF-independent aldolase activity toward beta-hydroxyamino acids, producing glycine and aldehydes, via a retro-aldol mechanism.
  Evidence for the pathway: by sequence model
